Reaction: UDP-N-acetyl-alpha-D-galactosamine (MNXM1100890) + GD3 (homo sapiens) (MNXM6274) = UDP (MNXM1102128) + GD2 (homo sapiens) (MNXM11646)
Not balanced or not checked.
Compounds:
- UDP-N-acetyl-alpha-D-galactosamine (MNXM1100890; chebi:67138), C17H25N3O17P2, charge -2, SMILES CC(=O)N[C@H]1[C@@H](OP(=O)([O-])OP(=O)([O-])OC[C@H]2O[C@@H](N3C=CC(=O)NC3=O)[C@H](O)[C@@H]2O)O[C@H](CO)[C@H](O)[C@@H]1O
- GD3 (homo sapiens) (MNXM6274; biggM:gd3_hs), C53H88N3O29*, charge -2, SMILES [*]C(=O)N[C@@H](CO[C@@H]1O[C@H](CO)[C@@H](O[C@@H]2O[C@H](CO)[C@H](O)[C@H](O[C@]3(C(=O)[O-])C[C@H](O)[C@@H](NC(C)=O)C([C@H](O)[C@@H](CO)O[C@]4(C(=O)[O-])C[C@H](O)[C@@H](NC(C)=O)C([C@H](O)[C@H](O)CO)O4)O3)[C@H]2O)[C@H](O)[C@H]1O)[C@H](O)/C=C/CCCCCCCCCCCCC
- UDP (MNXM1102128; chebi:58223), C9H11N2O12P2, charge -3, SMILES O=C1C=CN([C@@H]2O[C@H](COP(=O)([O-])OP(=O)([O-])[O-])[C@@H](O)[C@H]2O)C(=O)N1
- GD2 (homo sapiens) (MNXM11646; biggM:gd2_hs), C61H101N4O34*, charge -2, SMILES [*]C(=O)N[C@@H](CO[C@@H]1O[C@H](CO)[C@@H](O[C@@H]2O[C@H](CO)[C@H](O[C@@H]3O[C@H](CO)[C@H](O)[C@H](O)[C@H]3NC(C)=O)[C@H](O[C@]3(C(=O)[O-])C[C@H](O)[C@@H](NC(C)=O)C([C@H](O)[C@@H](CO)O[C@]4(C(=O)[O-])C[C@H](O)[C@@H](NC(C)=O)C([C@H](O)[C@H](O)CO)O4)O3)[C@H]2O)[C@H](O)[C@H]1O)[C@H](O)/C=C/CCCCCCCCCCCCC

The same reaction in each source database:
- BiGG: H+ + GD2 (homo sapiens) + UDP C9H11N2O12P2 = GD3 (homo sapiens) + UDP-N-acetyl-D-galactosamine
- BiGG: H+ + UDP C9H11N2O12P2 + GD2 (homo sapiens) = UDP-N-acetyl-D-galactosamine + GD3 (homo sapiens)

Names: Beta-1,4 N-acetylgalactosaminyltransferase; (N-Acetylneuraminyl)-Galactosylglucosylceramide N-Acetylgalactosaminyltransferase

Source identifiers: BiGG GALGT3, BiGG HMR_0842
MetaNetX MNXR99980
